HLA-C: pathway-derived functional interactions
Reactome functional interaction network. Organism: Homo sapiens.

- HLA-C inhibits (-) and is acted on by [catalysis, inhibition, same complex, shared input] SAR1B, SEC23A, SEC24A, SEC24B, SEC24C, SEC24D.
- HLA-C is acted on by [catalysis, same complex, shared input] SEC13, SEC31A.
- HLA-C is functionally linked, without direction, to [same complex, same reaction, shared input] ATG14, BECN1, PIK3C3, PIK3R4.
- HLA-C is functionally linked, without direction, to [same complex, shared input] B2M, CALR, CANX, CD160, CD247, CD3D, CD3E, CD3G, CD8A, CD8B, KIR2DL1, KIR2DL2, KIR2DL3, KIR2DS1, KIR2DS2, PDIA3, TAP1, TAP2, TAPBP, TRAC, TRAV19, TRAV29DV5, TRAV8-4, TRBC1, TRBV12-3, TRBV7-9, TYROBP.
- HLA-C is functionally linked, without direction, to [same complex] KIR2DS4, LNPEP.
- HLA-C is functionally linked, without direction, to [shared input] HLA-A, HLA-B, HLA-E, HLA-F, HLA-G, HLA-H, SNAP23, VAMP3, VAMP8.